4-toluenesulfonate degradation I (MetaCyc pathway; reactions matched in BKMS-react)

1. 4-(hydroxymethyl)benzenesulfonate + NAD+ = 4-formylbenzenesulfonate + NADH + H+
   enzyme: 4-(hydroxymethyl)benzenesulfonate dehydrogenase (EC 1.1.1.257)
   note: natural substrates
   ids: KEGG R05271; MetaCyc SOLDEHYD-RXN; BRENDA BR22609
2. Toluene-4-sulfonate + Oxygen + NADH + H+ <=> 4-Sulfobenzyl alcohol + NAD+ + H2O
   enzyme:  (EC 1.14.13);  (EC 1.14.99)
   note: natural substrates
   ids: KEGG R05281; MetaCyc TSMOS-RXN
3. 4-formylbenzenesulfonate + NAD+ + H2O = 4-sulfobenzoate + NADH + H+
   enzyme: 4-formylbenzenesulfonate dehydrogenase (EC 1.2.1.62)
   note: natural substrates
   ids: KEGG R05272; MetaCyc SYDDEHYD-RXN; BRENDA BR29418
4. 4-sulfobenzoate + NADH + H+ + O2 = 3,4-dihydroxybenzoate + sulfite + NAD+
   enzyme: 4-sulfobenzoate 3,4-dioxygenase (EC 1.14.12.8)
   note: natural substrates
   ids: KEGG R01636; MetaCyc 4-SULFOBENZOATE-34-DIOXYGENASE-RXN; BRENDA BR40439
Gene names in square brackets are Swiss-Prot proteins with that EC number.